2-methyl-3-(4-(2-(5-methyl-2-thiophen-2-yloxazol-4-yl)ethoxy)phenyl)-2-phenoxypropionic acid
Rattus norvegicus, Comparative Toxicogenomics Database, MeSH C486784

2-methyl-3-(4-(2-(5-methyl-2-thiophen-2-yloxazol-4-yl)ethoxy)phenyl)-2-phenoxypropionic acid results in increased expression of mRNA:
- Nppa, Nppb (PMID 20044590)

2-methyl-3-(4-(2-(5-methyl-2-thiophen-2-yloxazol-4-yl)ethoxy)phenyl)-2-phenoxypropionic acid results in increased expression of protein:
- Nppa, Nppb (PMID 20044590)
